Buthiobate
KEGG compound C18930

[Properties]
  Formula: C21H28N2S2
  Exact mass: 372.1694
  Mol weight: 372.5904

[Classification]
  Pesticides > Obsolete pesticides > Fungicides > Pyridine fungicides

[Cross-references]
  CAS: 51308-54-4
  PubChem: 124489602
  ChEBI: 82072
